SgvP, Cytochrome P450 (MITE MITE0000043; uniprot R9USI6, genpept AGN74891.1)

Organism: Streptomyces griseoviridis
Cluster: griseoviridin, fijimycin A (MIBiG BGC0000459)
Cofactors: Heme, Fe

Reaction 1: heterocyclization
  C[C@@H]1CC=CC(=O)NCC=CC=C[C@@H](O)C[C@@H](O)Cc2nc(co2)C(=O)N[C@H](CS)CC(=O)O1 => C[C@@H]1CC=C2SC[C@H](CC(=O)O1)NC(=O)c1coc(n1)C[C@H](O)C[C@H](O)C=CC=CCNC2=O [intermediate]
  reaction SMARTS: [#6:1]\[#6@:2]1-[#8:34]-[#6:32](=[#8:33])-[#6:31]-[#6@@:28](\[#6:29]-[#16:30])-[#7:27]-[#6:25](=[#8:26])-[#6:22]2:[#6:23]:[#8:24]:[#6:20](:[#7:21]:2)-[#6:19]-[#6@:17](/[#8:18])-[#6:16]-[#6@:14](/[#8:15])-[#6:13]=[#6:12]-[#6:11]=[#6:10]-[#6:9]-[#7:8]-[#6:6](=[#8:7])-[#6:5]=[#6:4]-[#6:3]-1>>[#6:1]\[#6@:2]1-[#8:34]-[#6:32](=[#8:33])-[#6:31]-[#6@:28]2\[#6:29]-[#16:30]-[#6&H0:5](-[#6:6](-[#7:8]-[#6:9]-[#6:10]=[#6:11]-[#6:12]=[#6:13]-[#6@:14](-[#6:16]-[#6@:17](-[#6:19]-[#6:20]3:[#8:24]:[#6:23]:[#6:22](-[#6:25](-[#7:27]-2)=[#8:26]):[#7:21]:3)/[#8:18])/[#8:15])=[#8:7])=[#6:4]-[#6:3]-1
  evidence: In vitro assay, Knock-out studies; doi:10.26434/chemrxiv-2024-jt6g5, doi:10.1002/cbic.201400062

References: doi:10.1002/cbic.201400062